MNXR106300: Resistance-Nodulation-Cell Division (RND)

Reaction: hydrogencarbonate [side 1] + Glutathionyl-leuc4 [side 1] + (R)-noradrenaline [side 2] = hydrogencarbonate [side 2] + Glutathionyl-leuc4 [side 2] + (R)-noradrenaline [side 1]
Mass and charge balanced. Transport between compartments.
Compounds:
- hydrogencarbonate (MNXM1094693; chebi:17544), CHO3, charge -1, SMILES [H]OC(=O)[O-]
- Glutathionyl-leuc4 (MNXM162246; biggM:HC02199)
- (R)-noradrenaline (MNXM31869; chebi:72587), C8H12NO3, charge 1, SMILES [NH3+]C[C@H](O)C1=CC=C(O)C(O)=C1
EC numbers: 2.A.60.1.14

The same reaction in each source database:
- BiGG r2485 (Resistance-Nodulation-Cell Division (RND)): Bicarbonate [cytosol] + Norepinephrine [extracellular] + Glutathionyl-leuc4 [cytosol] = Bicarbonate [extracellular] + Norepinephrine [cytosol] + Glutathionyl-leuc4 [extracellular]
